MNXR147446: androstenedione,reduced-flavoprotein:oxygen 19-oxidoreductase

Reaction: Reduced flavoprotein + androst-4-ene-3,17-dione + O2 = Oxidized flavoprotein + 19-hydroxyandrost-4-ene-3,17-dione + H2O
Not balanced or not checked.
Compounds:
- Reduced flavoprotein (MNXM728241; seedM:cpd12238)
- androst-4-ene-3,17-dione (MNXM730402; chebi:16422), C19H26O2, charge 0, SMILES C[C@]12CCC(=O)C=C1CC[C@@H]1[C@@H]2CC[C@]2(C)C(=O)CC[C@@H]12
- O2 (MNXM735438; chebi:15379), O2, charge 0, SMILES O=O
- Oxidized flavoprotein (MNXM729105; seedM:cpd12264)
- 19-hydroxyandrost-4-ene-3,17-dione (MNXM90384; chebi:27576), C19H26O3, charge 0, SMILES C[C@]12CC[C@H]3[C@@H](CCC4=CC(=O)CC[C@@]43CO)[C@@H]1CCC2=O
- H2O (WATER; mnx:WATER), H2O, charge 0, SMILES [H]O[H]
EC numbers: 1.14.14.1 (unspecific monooxygenase); 1.14.14.14 (aromatase)

The same reaction in each source database:
- ModelSEED rxn11954 (androstenedione,reduced-flavoprotein:oxygen 19-oxidoreductase; Aromatase; R01840): O2 + Androstenedione + Reduced flavoprotein = H2O + 19-Hydroxyandrostenedione + Oxidized flavoprotein
